Pathway figure: Gut dysbiosis drives disease-specific mechanisms in pediatric pulmonary disorders via metabolic and signaling pathways
Paper: Role of the microbiota–gut–lung axis in the pathogenesis of pulmonary disease in children and novel therapeutic strategies. Zhifang Wang, et al. Front Immunol. 2025;16(NA). PMC12507888, F3

Caption: Gut dysbiosis drives disease-specific mechanisms in pediatric pulmonary disorders via metabolic and signaling pathways. The GLA orchestrates disease-specific mechanisms underlying childhood asthma, pneumonia, bronchitis, CF, and OSAS. In children with asthma, perinatal microbiota alterations with reduced alpha diversity are modulated by maternal breastfeeding-associated metabolites. In pneumonia, gut dysbiosis reduces acetate levels, impairing the GPR43-mediated phagocytic function of alveolar macrophages, and deaminotyrosine deficiency compromises IFN-I-dependent anti-influenza immunity. Bronchitis is linked to diminished gut-derived acetate, leading to pulmonary IFN-β reduction whereas prenatal supplementation with Lactobacillus jensenii lowers disease incidence. In CF, Bacteroides-derived propionate deficiency disrupts GPR41 signaling, causing neutrophil phagocytic dysfunction, and Clostridioides difficile depletion exacerbates inflammation via dysregulated bile acid metabolism (FXR/TGR5 axis). Reduced SCFA-producing bacteria contribute to OSAS pathogenesis, which is alleviated by C. butyricum and prebiotics. GLA, gut–lung axis; DAT, desaminotyrosine; GM, gestational mother; GPR43, G protein-coupled receptor 43; IFN-I, type I interferon; Mφ, macrophage; NPF, neutrophil phagocytic function; OSAS, obstructive sleep apnea syndrome; SCFAs, short-chain fatty acids
